Reaction: NADH (MNXM10) + H(+) (MNXM1) + (S)-(-)-citronellal (MNXM6560) = (+)-neomenthol (MNXM3117) + NAD(+) (MNXM8)
Mass and charge balanced.

The same reaction in each source database:
- ModelSEED: NAD + (+)-Neomenthol = NADH + H+ + (S)-(-)-Citronellal

Names: alcohol dehydrogenase [NAD(P)+]; ALCOHOL-DEHYDROGENASE-NADP+-RXN.c.metaexp.CPD-1905_CPD-7986_NAD_NADH; alcohol dehydrogenase [NAD(P)]; alcohol:NAD(P)+ oxidoreductase; aldehyde reductase (NADPH/NADH); retinal reductase; alcohol dehydrogenase [NAD(P)(+)]
EC numbers: 1.1.1.71 (alcohol dehydrogenase [NAD(P)(+)])
Source identifiers: ModelSEED rxn36019
MetaNetX MNXR181354
